Target: COX8A
Organism: Homo sapiens
Identifier: P10176
Protein name: Cytochrome c oxidase subunit 8A, mitochondrial

Regulation collected from pathway and interaction resources:
- CREB1 (Cyclic AMP-responsive element-binding protein 1) induces transcription of COX8A [IntAct; PMID 24315104]
- NCOR1 (Nuclear receptor corepressor 1) induces transcription of COX8A [IntAct; PMID 24315104]

Intercellular roles and location: intracellular, transmembrane, transmembrane predicted